Pathway: glycine biosynthesis
Organism: Synechococcus elongatus (strain ATCC 33912 / PCC 7942 / FACHB-805) (Anacystis nidulans R2)

Class: Amino-acid biosynthesis

Sub-pathway: glycine from L-serine
Step 1 of 1: Serine hydroxymethyltransferase, gene glyA (Synpcc7942_0282), UniProt Q31RK5, EC 2.1.2.1
  (6R)-5,10-methylene-5,6,7,8-tetrahydrofolate + glycine + H2O = (6S)-5,6,7,8-tetrahydrofolate + L-serine [RHEA:15481]
  Cofactors: pyridoxal 5'-phosphate
  Location: Cytoplasm
  Evidence for the pathway: by sequence model
